MNXR163194: Undecaprenyl-diphosphate reductase

Reaction: Dolichol(11subunits)diphosphate + NADP(+) = undecaprenyl diphosphate + NADPH
Not balanced or not checked.
Compounds:
- Dolichol(11subunits)diphosphate (MNXM1092912; biggM:doldp11)
- NADP(+) (MNXM5; chebi:58349), C21H25N7O17P3, charge -3, SMILES NC(=O)C1=CC=C[N+]([C@@H]2O[C@H](COP(=O)([O-])OP(=O)([O-])OC[C@H]3O[C@@H](N4C=NC5=C4N=CN=C5N)[C@H](OP(=O)([O-])[O-])[C@@H]3O)[C@@H](O)[C@H]2O)=C1
- undecaprenyl diphosphate (MNXM1364680; chebi:53042), C55H92O7P2, charge 0, SMILES CC(C)=CCCC(C)=CCCC(C)=CCCC(C)=CCCC(C)=CCCC(C)=CCCC(C)=CCCC(C)=CCCC(C)=CCCC(C)=CCCC(C)=CCOP(=O)(O)OP(=O)(O)O
- NADPH (MNXM738702; chebi:57783), C21H26N7O17P3, charge -4, SMILES NC(=O)C1=CN([C@@H]2O[C@H](COP(=O)([O-])OP(=O)([O-])OC[C@H]3O[C@@H](N4C=NC5=C4N=CN=C5N)[C@H](OP(=O)([O-])[O-])[C@@H]3O)[C@@H](O)[C@H]2O)C=CC1

The same reaction in each source database:
- BiGG UDPDPRD (Undecaprenyl-diphosphate reductase): Nicotinamide adenine dinucleotide phosphate + Dolichol(11subunits)diphosphate = H+ + Nicotinamide adenine dinucleotide phosphate - reduced + Undecaprenyl diphosphate
